Source: MiMeDB, the Microbial Metabolites Database

Reactions (main precursor => main product):
D-Maltose => D-Glucose; enzyme: 4-alpha-glucanotransferase; found in 1 microbe, among them Escherichia coli; source PathBank

Reaction type: Transfers a segment of a (1->4)-alpha-D-glucan